# LRFN1
Organism: Homo sapiens
Protein name: Leucine-rich repeat and fibronectin type III domain-containing protein 1

Ligands in cell-cell communication lists:
- PTPRD (Receptor-type tyrosine-protein phosphatase delta): listed by Cellinker (via LIANA)
- PTPRF (Receptor-type tyrosine-protein phosphatase F): listed by Cellinker (via LIANA)
- PTPRS (Receptor-type tyrosine-protein phosphatase S): listed by Cellinker (via LIANA)